TRUB1: innate immunity interactions
Curated in InnateDB. Organism: Homo sapiens.

- APP interacts with TRUB1 (physical association). protein array, PMID 21832049